HSF1: innate immunity interactions
Curated in InnateDB. Organism: Homo sapiens.

- HSF1 physically associates with BRS3 promoter (physical association; BRS3 DNA). chromatin immunoprecipitation assay, epithelial cell of lung, lung, PMID 17355223
- HSF1 physically associates with BRS3 promoter (physical association; BRS3 DNA). electrophoretic mobility supershift assay, epithelial cell of lung, lung, PMID 17355223
- HSF1 physically associates with HSPA1A promoter (physical association; HSPA1A DNA). chromatin immunoprecipitation assay, epithelial cell, neuroblastoma cell line, PMID 24849358
- HSF1 physically associates with TTR promoter (physical association; TTR DNA). chromatin immunoprecipitation assay, epithelial cell, neuroblastoma cell line, PMID 24849358